Automatic matches of the figure's words to Homo sapiens gene names (unchecked): FGFR1, PSEN1, CTSD, PIK3R1, IGF1R, PRKDC, SCD, POLB, GSK3B, BCL2, PIK3CA, EGFR, CTSC, SLC30A4, KDR, PAXIP1, PGR, RORA, ACHE, CASP3, CYP46A1, CDK2, COL1A1, PSEN2, CCNE1, ID2, ID3, ID4, ID1

Caption: Network analysis of potential active compounds in AOF and AD targets. The drug, active compounds, disease and targets were input into Cytoscape to construct the DMTD diagram, and the colors of the nodes are illustrated from red to green in descending order of degree values (ID1: Protocatechuic acid; ID2: Oxyphyllanene A; ID3: Oxyphyllenodiol A; ID4: Oxyphyllenone A; ID5: Oxyphyllenone B; ID6: (11S)-Nootkatone-11,12-diol; ID7: Oxyphyllanene B; ID8: Oxyphyllone E; ID9: Oxyphyllone D; ID10: Teuhetenone A; ID11: Cymol; ID12: Oxyphyllenodiol B; ID13: Oplopanone; ID14: 7-Epi-teucrenone; ID15 (5R,7S, 10S)-5-hydroxy-13-noreudesma-4,6-dien-3,11-dione; ID16: Oxyphyllone G; ID17: Teuhetenone B; ID18: Diketone; ID19: 11-Hydroxy-valenc-1 (10)-en-2-one; ID20: Rhamnocitrin; ID21: Dehydronootkatone; ID22: Beta-asarone; ID23: Nootkatol; ID24: Oxyphyllol A; ID25: Oxyphyllenone H; ID26 (4aS, 7S)-7-hydroxy-1,4a-dimethyl-7-(prop-1-en-2-yl)-4,4a, 5,6,7,8-hexahydronaphthalen2(3H)-one; ID27: ID27: Eremophila-1(10),11(12)-dien-2,9-dione; ID28 (E)-labda-12,14-dien-15 (16)-olide-17-oic acid; ID29: Tectochrysin; ID30: Yakuchinone b; ID31: Yakuchinone-A; ID32: 4-Isopropyl-6-methyltetralone; ID33: Nootkatone; ID34: Gamma-Pinene; ID35: Alpha-Pinene; ID36: Valencene; ID37: Linoleic acid; ID38: Stigmasterol).
Paper: Alpiniae oxyphyllae fructus possesses neuroprotective effects on H2O2 stimulated PC12 cells via regulation of the PI3K/Akt signaling Pathway. Ruolan Li, et al. Front Pharmacol. 2022;13:966348. PMC9454318, F5
Pathway figure: Alpiniae oxyphyllae fructus possesses neuroprotective effects on H2O2 stimulated PC12 cells via regulation of the PI3K/Akt signaling Pathway
